Organism: Homo sapiens
Modification: phosphorylation

Substrates and sites (the sources may list a subunit or partner of the modifying enzyme):
BMX: Tyr216 [HPRD, KEA, PhosphoSite, SIGNOR, phosphoELM; PMID 12573241]; Tyr224 [HPRD, KEA, SIGNOR, phosphoELM; PMID 12573241]
BTK: Tyr223 [HPRD, KEA, PhosphoSite, SIGNOR, phosphoELM; PMID 11598012, 12445832, 12573241, 16497976, 8629002, 8630736]
FGF2: Tyr82 [PhosphoSite]
GRB10: Tyr67 [dbPTM; PMID 9753425]
ITK: Tyr180 [HPRD, KEA, PhosphoSite, phosphoELM; PMID 12573241]
MAF: Tyr21 [RLIMS-P, SIGNOR; PMID 25993510]
PTPN18: Tyr281 [HPRD, KEA, PhosphoSite; PMID 14679216]; Tyr303 [HPRD, KEA, PhosphoSite; PMID 14679216]; Tyr354 [HPRD, KEA, PhosphoSite; PMID 14679216]; Tyr389 [PhosphoSite]
[this protein]: Tyr206 [HPRD, KEA, PhosphoSite, SIGNOR, phosphoELM; PMID 12573241]
TEK: Tyr897 [KEA; PMID 11080633, 11513602]; Tyr1102 [KEA; PMID 10521483, 12082108, 9632797]

Enzyme: TEC
Protein name: Tyrosine-protein kinase Tec